A sketch of the mixed minimal cell model, including diagrammatic inclusion of a genetically detailed nucleotide pathway (enclosed arrow in box), growing in a glucose, ammonium, free bases medium with glucose as the limiting nutrient
A modular minimal cell model: Purine and pyrimidine transport and metabolism. M. Castellanos, et al. Proc Natl Acad Sci U S A. 2004 Apr 27;101(17):6681-6686. PMC404105, F1

A sketch of the mixed minimal cell model, including diagrammatic inclusion of a genetically detailed nucleotide pathway (enclosed arrow in box), growing in a glucose, ammonium, free bases medium with glucose as the limiting nutrient. Solid lines and dashed lines indicate the flow of material and information, respectively. A1, ammonium ion; A2, glucose; P1, amino acids; PG, ppGpp; P2, free bases; P3, deoxyribonucleotides; P4, cell envelope precursors; M1, protein; M2RTI, immature “stable” RNA; M2RTM, mature r-RNA and t-RNA; M3, DNA; M2M, messenger RNA; W, waste products (CO2, H2O, and acetate); M4, nonprotein part of cell envelope; M5, glycogen; E1, enzyme that converts P2 to P3; E2, E3, molecules involved in crosswall formation and cell envelope synthesis. *, the material is present in the external environment (adapted from ref. ).
